# Mometasone furoate hydrate (JAN)
KEGG drug D03325
Also called: Mometasone furoate monohydrate; Nasonex (TN)

Properties:
- Formula: C27H30Cl2O6. H2O
- Exact mass: 538.1525
- Mol weight: 539.44

Efficacy:
- Antiallergic, Anti-inflammatory, Glucocorticoid receptor agonist

Targets:
- NR3C1 (GR)

Pathways of the targets:
- Neuroactive ligand-receptor interaction (hsa04080)

Metabolism:
- Enzyme: CYP3A4

Class:
- Anti-inflammatory
- DG01955  Corticosteroid
- DG02068  Glucocorticoid
- Metabolizing enzyme substrate
- DG01633  CYP3A/CYP3A4 substrate
- DG02913  CYP3A4 substrate

Classification:
- Anatomical Therapeutic Chemical (ATC) classification > D DERMATOLOGICALS > D07 CORTICOSTEROIDS, DERMATOLOGICAL PREPARATIONS > D07A CORTICOSTEROIDS, PLAIN > D07AC Corticosteroids, potent (group III) > D07AC13 Mometasone
- Anatomical Therapeutic Chemical (ATC) classification > D DERMATOLOGICALS > D07 CORTICOSTEROIDS, DERMATOLOGICAL PREPARATIONS > D07X CORTICOSTEROIDS, OTHER COMBINATIONS > D07XC Corticosteroids, potent, other combinations > D07XC03 Mometasone
- Anatomical Therapeutic Chemical (ATC) classification > R RESPIRATORY SYSTEM > R01 NASAL PREPARATIONS > R01A DECONGESTANTS AND OTHER NASAL PREPARATIONS FOR TOPICAL USE > R01AD Corticosteroids > R01AD09 Mometasone
- Anatomical Therapeutic Chemical (ATC) classification > R RESPIRATORY SYSTEM > R03 DRUGS FOR OBSTRUCTIVE AIRWAY DISEASES > R03B OTHER DRUGS FOR OBSTRUCTIVE AIRWAY DISEASES, INHALANTS > R03BA Glucocorticoids > R03BA07 Mometasone
- USP drug classification > Dermatological Agents > Dermatitis and Pruitus Agents > Glucocorticoids, Medium Potency > Mometasone
- USP drug classification > Respiratory Tract/Pulmonary Agents > Anti-inflammatories, Inhaled Corticosteroids > Mometasone
- Therapeutic category of drugs in Japan > 1  Agents affecting nervous system and sensory organs > 13  Agents affecting sensory organs > 132  Otic and nasal agents > 1329  Others
- Risk category of Japanese OTC drugs > Drugs requiring guidance > New approved switch OTC drugs > Mometasone furoate hydrate
- Drug groups > Anti-inflammatory > DG01955  Corticosteroid > DG02068  Glucocorticoid > DG00419  Mometasone
- Drug groups > Metabolizing enzyme substrate > DG01633  CYP3A/CYP3A4 substrate > DG02913  CYP3A4 substrate > DG00419  Mometasone
- Drug classes > Anti-inflammatory > DG01955  Corticosteroid
- Target-based classification of drugs > Nuclear receptors > Estrogen like receptors > 3-Ketosteroid receptor > NR3C1 (GR)
- New drug approvals in Japan [br08318.html] > Drugs with new active ingredients
- Drug metabolizing enzymes and transporters [br08309.html] > Drug metabolizing enzymes
- Rx-to-OTC switch list in Japan [br08314.html]

Comment:
- Therapeutic category: 1329
- ATC code: D07AC13 D07XC03 R01AD09 R03BA07
- Chemical structure group: DG00419
- Product (DG00419): D00690<JP/US> D03325<JP/US>
- Product (mixture): D10295<US> D12501<US>

Cross-references:
- CAS: 141646-00-6
- PubChem: 17397475
- LigandBox: D03325
